ssDNA and RPA act as a ligand for activation of the ATR-CHK1 checkpoint pathway
In my end is my beginning: control of end resection and DSBR pathway ‘choice’ by cyclin-dependent kinases. Ralph Scully, et al. Oncogene. ;24(17):2871-2876. PMC2977996, Figure 1

ssDNA and RPA act as a ligand for activation of the ATR-CHK1 checkpoint pathway. The figure shows a schematic of the steps required for ATR checkpoint activation. First, resection of the DSB generates ssDNA with a 3′ overhang. RPA rapidly coats the ssDNA tail and removes secondary structure. This nucleoprotein filament is recognized, independently, by ATR/ATRIP and by Rad17-RFC. The latter loads the Rad9-Hus1-Rad1 complex onto ssDNA/RPA. Whether the 9-1-1 complex slides along dsDNA or along ssDNA/RPA is not yet proven. ATR is activated by binding to ssDNA and phosphorylates the C-terminus of Rad9. Together, ATR/ATRIP and the 9-1-1 complex synergize to generate maximal activation of CHK1. This may be facilitated by Claspin, Cut5 (not shown) and possibly other mediators not yet identified. ATR and/or CHK1 deliver the DNA damage response signal to downstream targets (not shown)

Text mining of the figure suggests these Homo sapiens genes: RPA2, RPA3, CHEK1, RPA1
